A drug

Properties
Component: Potassium chloride, Sodium chloride, Sodium bicarbonate, Sodium sulfate, dried

Efficacy
Laxative

The drug described above: Potassium chloride, sodium chloride, sodium bicarbonate and sodium sulfate, dried
KEGG drug D08816
Also called: Niflec (TN)

Classification
Therapeutic category of drugs in Japan > 7  Agents not mainly for therapeutic purpose > 79  Other agents not mainly for therapeutic purpose > 799  Miscellaneous > 7990  Miscellaneous

Comment
Therapeutic category: 7990
Product: D08816<JP>

Cross-references
PubChem: 96025499
